Receptor: SIGLEC12
Organism: Homo sapiens
Protein name: Sialic acid-binding Ig-like lectin 12

Ligands in cell-cell communication lists:
- IL1RAPL1 (Interleukin-1 receptor accessory protein-like 1): listed by Cellinker (via LIANA)